Relations of Homo sapiens GEMIN2 in Comparative Toxicogenomics Database, through Pathway Commons
This database curates links between chemicals and genes. Its gene-to-gene pairs are inferred by rule, often only because both genes are linked to the same chemical, so the cited papers may not show a direct effect.

GEMIN2 has its state changed by AQP7 [PMID 11972053, 32406909]; AQP9 [PMID 11972053, 19341753, 32406909]; AS3MT [PMID 28537708, 32406909]; CTSL [PMID 23968587, 32406909]; GSTO1 [PMID 16930657, 32406909]; OGA; PNP [PMID 12928150, 19248796, 32406909]; SLCO1B1 [PMID 16479312, 32406909].
GEMIN2 is affected by 2,3,7,8-tetrachlorodibenzodioxine [PMID 20106945, 21215274, 21632981]; CGP 52608 [PMID 28238834]; Enterolactone [PMID 19167446]; Resveratrol [PMID 23557933]; aflatoxin B1 [PMID 30157460]; arsenite(3-) [PMID 32406909]; benzo[a]pyrene [PMID 30157460]; benzo[a]pyrene diol epoxide I [PMID 20382639]; bisphenol A [PMID 29275510]; calcitriol [PMID 21592394]; cisplatin [PMID 30871063]; copper(II) sulfate [PMID 19549813]; coumestrol [PMID 19167446]; cylindrospermopsin [PMID 24921660]; dicrotophos [PMID 28302478]; enzyme inhibitor [PMID 23301498]; ethanol [PMID 29432896]; formaldehyde [PMID 23649840]; phenobarbital [PMID 19159669]; quercetin [PMID 21632981]; testosterone [PMID 21592394]; valproic acid [PMID 29154799]; vorinostat [PMID 27188386].
GEMIN2 is in a complex with G3BP1; RORA.